# Dscam1
Organism: Drosophila melanogaster
Protein name: Cell adhesion molecule Dscam1

Receptors in cell-cell communication lists:
Dscam1 (Cell adhesion molecule Dscam1): listed by FlyPhoneDB2; other; high rank; annotation